Curated chemical-gene interactions, Comparative Toxicogenomics Database
Organism: Chlorocebus aethiops

Interactions in context:
- the compound inhibits the reaction [IL6 protein promotes the reaction [STAT3 protein binds to AR protein]] (PMID 28678591)
- the compound inhibits the reaction [IL6 protein results in increased phosphorylation of STAT3 protein] (PMID 28678591)

Compound: cypermethrin (MeSH C017160)
